EC 3.4.21.66: Thermitase (BRENDA) (part 2 of 2)
Reaction: Hydrolysis of proteins, including collagen

Matpan Bekler, F.; Acer, O.e.; Gueven, K. Production and purification of novel thermostable alkaline protease from Anoxybacillus sp. KP1 (2015), Cell. Mol. Biol. (Noisy-le-grand), 61, 113-120 .
Organisms: Anoxybacillus sp. KP1
Activators (+): Ca2+; Cu2+; Triton X-100; Tween 80
Inhibitors (-): EDTA; H2O2; Hg2+; the presence of detergents, the protease is quite stable and residual activity lays between 73% and 82%; PMSF (complete inhibition)
Function: the enzyme is a serine alkaline protease
Localisation: extracellular
Source tissue: KP1 is a thermopholic and aerobic strain. Among the carbon and nitrogen sources used, the optimum protease production is obtained with soluble starch, maltose, urea and casamino acid
Subunits: x * 106000, SDS-PAGE
pH optimum: 9
Temperature optimum: 50 °C
Thermal stability: 50-60 °C (purified native enzyme, stable at)
Purification: native extracellular enzyme from strain KP1 by ammonium sulfate fractionation and gel filtration
Names used: Alkaline protease

Sharma, A.K.; Kikani, B.A.; Singh, S.P. Biochemical, thermodynamic and structural characteristics of a biotechnologically compatible alkaline protease from a haloalkaliphilic, Nocardiopsis dassonvillei OK-18 (2020), Int. J. Biol. Macromol., 153, 680-696.
Organisms: Nocardiopsis dassonvillei, Nocardiopsis dassonvillei OK-18
Protein: the haloalkaliphilic actinomycete is isolated from seawater near Okha Port (22.4667°N69.0833°E), Gujarat, India [Nocardiopsis dassonvillei, Nocardiopsis dassonvillei OK-18]
Natural substrates and products: casein + H2O -> ? [Nocardiopsis dassonvillei, Nocardiopsis dassonvillei OK-18]; Gelatin + H2O -> ? [Nocardiopsis dassonvillei, Nocardiopsis dassonvillei OK-18]
Metals and ions: poor effects by choline at 1.5-3.0 M [Nocardiopsis dassonvillei]
Activators (+): 2-mercaptoethanol (50% activation at 1 % v/v) [Nocardiopsis dassonvillei]; Tween 20 [Nocardiopsis dassonvillei]; Tween 80 [Nocardiopsis dassonvillei]
Inhibitors (-): acetone (strong inhibition at 25%) [Nocardiopsis dassonvillei]; Ba2+ [Nocardiopsis dassonvillei]; Benzene (strong inhibition at 25%) [Nocardiopsis dassonvillei]; Betaine hydrochloride (44.4% inhibition at 1 M, 79.6% at 2 M) [Nocardiopsis dassonvillei]; butanol (strong inhibition at 25%) [Nocardiopsis dassonvillei]; Ca2+ (CaCl2 does not alter the temperature optimum and only slightly enhances the thermal stability as reflected by the half-life (t½) of the OK-18 protease, overview) [Nocardiopsis dassonvillei]; Co2+ [Nocardiopsis dassonvillei]; CTAB [Nocardiopsis dassonvillei]; Cu2+ [Nocardiopsis dassonvillei]; Cyclohexane (strong inhibition at 25%) [Nocardiopsis dassonvillei]; dodecane (strong inhibition at 25%) [Nocardiopsis dassonvillei]; DTT [Nocardiopsis dassonvillei]; EDTA [Nocardiopsis dassonvillei]; Fe2+ [Nocardiopsis dassonvillei]; Formamide (strong inhibition at 25%) [Nocardiopsis dassonvillei]; glycerol (strong inhibition at 25%) [Nocardiopsis dassonvillei]; glycine (inhibits by 59.5% at 2 M, 78% at 4 M) [Nocardiopsis dassonvillei]; heptane (strong inhibition at 25%) [Nocardiopsis dassonvillei]; hexane (strong inhibition at 25%) [Nocardiopsis dassonvillei]; Hg2+ [Nocardiopsis dassonvillei]; KCl (inhibits by 36.5% at 2 M) [Nocardiopsis dassonvillei]; methanol (strong inhibition at 25%) [Nocardiopsis dassonvillei]; MgCl2 [Nocardiopsis dassonvillei]; MgSO4 [Nocardiopsis dassonvillei]; Mn2+ [Nocardiopsis dassonvillei]; no inhibition by H2O2 [Nocardiopsis dassonvillei]; Na-glutamate [Nocardiopsis dassonvillei]; NaCl (inhibits by 53.1% at 2.5 M) [Nocardiopsis dassonvillei]; Ni2+ [Nocardiopsis dassonvillei]; PMSF (97% inhibition at 5 mM, complete inhibition at 10 mM) [Nocardiopsis dassonvillei]; Pyridine (complete inhibition at 25%) [Nocardiopsis dassonvillei]; SDS [Nocardiopsis dassonvillei]; Sr2+ [Nocardiopsis dassonvillei]; sucrose (inhibits by 41.5% at 0.4 M) [Nocardiopsis dassonvillei]; Triton X-100 [Nocardiopsis dassonvillei]; Zn2+ [Nocardiopsis dassonvillei]
KM: Michaelis-Menten kinetics, and thermodynamics [Nocardiopsis dassonvillei]
Specific activity: 3028 µmol/min/mg (purified native enzyme, pH 9.0, 70°C, substrate casein) [Nocardiopsis dassonvillei]
Function: evolution (based on the liquid chromatography quadrupole time-of-flight mass spectrometry (LC-QToF-MS) analysis, the amino acid sequence has only 38% similarity with other proteases of Nocardiopsis strains) [Nocardiopsis dassonvillei]; blood destaining, gelatin hydrolysis, silver recovery and deproteinization of crab shells establishes the biotechnological potential of the enzyme, activity analysis, detailed overview [Nocardiopsis dassonvillei]
Localisation: extracellular [Nocardiopsis dassonvillei]
Subunits: beta-sheets as revealed by the circular dichroism (CD) spectroscopy, are the major elements in the secondary structure of the enzyme, while Fourier-transform infrared spectroscopy (FTIR) indicates the presence of amide I and amide II [Nocardiopsis dassonvillei]
pH optimum: 9 [Nocardiopsis dassonvillei]
pH range: 7-12 (activity range) [Nocardiopsis dassonvillei]
Temperature optimum: 70 °C [Nocardiopsis dassonvillei]
Temperature range: 37-90 °C (activity range) [Nocardiopsis dassonvillei]
pH stability: 8-11 (the OK-18 protease is highly stable at pH 8-11 with optimum at pH 9-10. It is relatively less stable at pH 10-11. At pH 11 and 70°C, the enzyme is completely denatured within 180 min) [Nocardiopsis dassonvillei]
Thermal stability: deactivation rate constants in presence of 1.7 M Na-glutamate, overview [Nocardiopsis dassonvillei]; 50-70 °C (at pH 9.0, the enzyme is highly stable at 50-60°C for 60 min and retains 45% of initial activity after 30 min at 70°C. The OK-18 protease is highly stable at pH 8.0-11.0 with optimum at pH 9.0-10.0. It is relatively less stable at pH 10.0-11.0. At pH 11.0 and 70°C, the enzyme completely denatures within 180 min) [Nocardiopsis dassonvillei]
Organic solvents: enzyme stability versus diverse organic solvents, detailed overview [Nocardiopsis dassonvillei]
Purification: native extracellular enzyme 7.6fold by ammonium sulfate fractionation, ion exchange chromatography, and hydrophobic interaction chromatography [Nocardiopsis dassonvillei]
Application: blood destaining, gelatin hydrolysis, silver recovery and deproteinization of crab shells establishes the biotechnological potential of the enzyme [Nocardiopsis dassonvillei]
Names used: Alkaline protease [Nocardiopsis dassonvillei]; extracellular alkaline protease [Nocardiopsis dassonvillei]; OK-18 protease [Nocardiopsis dassonvillei]